# Notch signaling pathway
Organism: Homo sapiens
Source: UniProt keyword, keyword

Members (51):
1. ADAM10, ADAM17, APH1A, APH1B, APP, CHAC1, CNTN1, CNTN6, DLL1, DLL3, DLL4, DNER, DTX1, DTX2, DTX3, DTX4, GALNT11, HEY1, HEY2, HEYL, ITGB1BP1, JAG1, JAG2, MAML1, MAML2, MAML3, MESP1, MESP2, MIB1, MIB2, NCSTN, NEURL1, NEURL1B, NKAP, NLE1, NOTCH1, NOTCH2, NOTCH2NLA, NOTCH2NLB, NOTCH2NLC, NOTCH3, NOTCH4, POFUT1, PSEN1, PSEN2, PSENEN, RBPJ, RITA1, SEL1L, SPEN
2. TP63